Pathway: tetrahydrofolate interconversion
Organism: Malacoplasma penetrans (strain HF-2) (Mycoplasma penetrans)

Class: One-carbon metabolism

Member: Formate--tetrahydrofolate ligase, gene fhs (MYPE8690), UniProt Q8EUQ1, EC 6.3.4.3
  (6S)-5,6,7,8-tetrahydrofolate + formate + ATP = (6R)-10-formyltetrahydrofolate + ADP + phosphate [RHEA:20221]
  Evidence for the pathway: by sequence model
Member: Bifunctional protein FolD, gene folD (MYPE6880), UniProt Q8EV80, EC 1.5.1.5, 3.5.4.9
  (6R)-5,10-methylene-5,6,7,8-tetrahydrofolate + NADP(+) = (6R)-5,10-methenyltetrahydrofolate + NADPH [RHEA:22812]
  (6R)-5,10-methenyltetrahydrofolate + H2O = (6R)-10-formyltetrahydrofolate + H(+) [RHEA:23700]
  Evidence for the pathway: by sequence model
Member: Serine hydroxymethyltransferase, gene glyA (MYPE2730), UniProt Q8EWD1, EC 2.1.2.1
  (6R)-5,10-methylene-5,6,7,8-tetrahydrofolate + glycine + H2O = (6S)-5,6,7,8-tetrahydrofolate + L-serine [RHEA:15481]
  Cofactors: pyridoxal 5'-phosphate
  Location: Cytoplasm
  Evidence for the pathway: by sequence model
